BGJ-398
Type: chemical
Organism: Homo sapiens
Identifier: CHEBI:63451

Targets:
1. BGJ-398 (chemical) down-regulates FGFR1 by chemical inhibition. Other
2. BGJ-398 (chemical) down-regulates FGFR2 by chemical inhibition. Other
3. BGJ-398 (chemical) down-regulates FGFR3 by chemical inhibition. Other
4. BGJ-398 (chemical) down-regulates FGFR4 by chemical inhibition. Other